Organism: Staphylothermus marinus (strain ATCC 43588 / DSM 3639 / JCM 9404 / F1)

Sub-pathway: UDP from UMP (UMPK route)
Step 1 of 1: Uridylate kinase, gene pyrH (Smar_0781), UniProt A3DMM2, EC 2.7.4.22
  UMP + ATP = UDP + ADP [RHEA:24400]
  Regulation: Inhibited by UTP.
  Location: Cytoplasm
  Function: Catalyzes the reversible phosphorylation of UMP to UDP.
  Evidence for the pathway: by sequence model

Pathway: CTP biosynthesis via de novo pathway (pyrimidine metabolism) in Staphylothermus marinus (strain ATCC 43588 / DSM 3639 / JCM 9404 / F1).
